# Ppp1r1a (protein phosphatase 1, regulatory (inhibitor) subunit 1A)

Organism: Rattus norvegicus
Source: PhosphoSitePlus regulatory sites

Modified sites with a known effect (2):
- T35 phosphorylation: QIRRRRPtPATLVLT | domain DARPP-32 | function: activity, inhibited; phosphorylation | note: induces PLB dephosphorylation | PMID 21447388
- S67 phosphorylation: LKSTLSMsPRQRKKM | domain DARPP-32 | function: activity, inhibited; phosphorylation | note: induces PLB dephosphorylation | PMID 21447388

Protein type: Inhibitor; Protein phosphatase, regulatory subunit
UniProt: P19103
